EC 4.1.1.90: peptidyl-glutamate 4-carboxylase (BRENDA) (part 2 of 2)
Reaction: peptidyl-4-carboxyglutamate + 2,3-Epoxyphylloquinone + H2O = peptidyl-glutamate + CO2 + O2 + phylloquinol

Maillet, M.; Morris, D.; Gaudry, M.; Marquet, A. The active site region of the vitamin K-dependent carboxylase includes both the amino-terminal hydrophobic and carboxy-terminal hydrophilic domains of the protein (1997), FEBS Lett., 413, 1-6.
Organisms: Bos taurus
Protein: GGCX (Q07175)
Substrates and products: FLEEV + CO2 + O2 + vitamin K hydroquinone -> ? + vitamin K epoxide + H2O; photolabeling of Q-glutamyl carboxylase with Bpa peptides; proFIX 19 + CO2 + O2 + vitamin K hydroquinone -> ? + vitamin K epoxide + H2O (proFIX 19, peptide sequence: TVFLDHENANKILNRPKRY); proFIX/PT28 + CO2 + O2 + vitamin K hydroquinone -> ? + vitamin K epoxide + H2O (proFIX/PT28, peptide sequence: TVFLDHENANKILNRPKRANTFLEEVRK); TVFLDHENANKILNRPKRANTBLEEVRK + CO2 + O2 + vitamin K hydroquinone -> ? + vitamin K epoxide + H2O (carboxylase probe1, TVFLDHENANKILNRPKRANTBLEEVRK as a substrate); TVFLDHENANKILNRPKRYNTBLEEVRK + CO2 + O2 + vitamin K hydroquinone -> ? + vitamin K epoxide + H2O
Cofactors: vitamin K
Inhibitors (-): 15 min irradiation in the absence of peptide resulted in a 10% inactivation of the carboxylase; proFIX/PT28 (Bpa +4) (presence of proFIX/PT28 (Bpa +4) or its iodinated derivative 56% inactivation is observed); TVFLDHENANKILNRPKRANTBLEEVRK (the enzyme is photoirradiated on ice at 365 nm with TVFLDHENANKILNRPKRANTBLEEVRK, TVFLDHENANKILNRPKRYNTBLEEVRK and mono [127I]TVFLDHENANKILNRPKRYNTBLEEVRK for various times); TVFLDHENANKILNRPKRYNTBLEEVRK (the enzyme is photoirradiated on ice at 365 nm with TVFLDHENANKILNRPKRANTBLEEVRK, TVFLDHENANKILNRPKRYNTBLEEVRK and mono [127I]TVFLDHENANKILNRPKRYNTBLEEVRK for various times. Presence of TVFLDHENANKILNRPKRYNTBLEEVRK or its iodinated derivative 80% inactivation is observed)
KM: 0.0068 mM for TVFLDHENANKILNRPKRANTBLEEVRK (carboxylase probe1, TVFLDHENANKILNRPKRANTBLEEVRK as a substrate)
Source tissue: liver
Subunits: limited tryptic digestion of the carboxylase yields two disulfide-linked fragments with molecular masses of 30 and 60 kDa, corresponding to the amino and carboxy-terminal part of the gamma-glutamyl carboxylase
Names used: gamma-glutamyl carboxylase; glutamate carboxylase

Morris, D.P.; Soute, B.A.; Vermeer, C.; Stafford, D.W. Characterization of the purified vitamin K-dependent gamma-glutamyl carboxylase (1993), J. Biol. Chem., 268, 8735-8742.
Organisms: Bos taurus
Protein: GGCX (Q07175)
Substrates and products: FLEEL + CO2 + O2 + phylloquinone -> ? + 2,3-epoxyphylloquinone + H2O
Cofactors: phylloquinone
Inhibitors (-): N-ethylmaleimide; warfarin
KM: 0.3 mM for CO2 (pH 7.4); 1.6 mM for FLEEL (pH 7.4)
kcat: 1 s-1 for CO2 (pH 7.4)
Localisation: microsome
Source tissue: liver
Stability: freeze-thawing, three times, stable
Storage: -70°C, 6 months, stable
Names used: gamma-glutamyl carboxylase

Kuliopulos, A.; Nelson, N.P.; Yamada, M.; Walsh, C.T.; Furie, B.; Furie, B.C.; Roth, D.A. Localization of the affinity peptide-substrate inactivator site on recombinant vitamin K-dependent carboxylase (1994), J. Biol. Chem., 269, 21364-21370.
Organisms: Bos taurus
Protein: GGCX (Q07175)
Natural substrates and products: L-glutamate + CO2 + O2 + vitamin K hydroquinone -> gamma-carboxy-L-glutamate + vitamin K epoxide + H2O
Substrates and products: FLEEL + CO2 + O2 + vitamin KH2 -> ? + vitamin K epoxide + H2O
Cofactors: vitamin K
Inhibitors (-): bromoacetyl-FLEEL peptide (the His6-carboxylase is irreversibly inactivated. Up to 85% of the carboxylase activity is lost over a period of 120 min)
KM: 1.5 mM for FLEEL (wild-type carboxylase in bovine liver microsomes); 1.6 mM for FLEEL (recombinant His6-carboxylase present in Sf9 cell microsomes)
kcat: 1 s-1 for FLEEL (wild-type carboxylase in bovine liver microsomes); 1.7 s-1 for FLEEL (recombinant His6-carboxylase present in Sf9 cell microsomes)
Localisation: microsome
Source tissue: liver
Subunits: monomer
Molecular weight: 94000 Da (SDS-PAGE and Western Blot, His6-carboxylase-Ac-FLEEL confirming affinity-purified carboxylase)
Cloning: expressed in baculovirus-infected insect cell. Produced His6-tagged carboxylase as a recombinant protein using a baculovirus expression system
Purification: inactivated His6-carboxylase-Ac-FLEEL purified under denaturing conditions by Ni-chelation chromatography followed by preparative polyacrylamide gel electrophoresis
Names used: gamma-glutamyl carboxylase; glutamate carboxylase

Wu, S.M.; Mutucumarana. V.P.; Geromanos, S.; Stafford, D.W. The propeptide binding site of the bovine gamma-glutamyl carboxylase (1997), J. Biol. Chem., 272, 11718-11722.
Organisms: Bos taurus
Protein: GGCX (Q07175)
Natural substrates and products: enzyme required for the posttranslational modification of vitamin K-dependent proteins
Substrates and products: 4-benzoyl-L-phenylalanine + CO2 + O2 + vitamin K hydroquinone -> ? + vitamin K epoxide + H2O (BPA); CDADWVEGYSMEYLSR + CO2 + O2 + vitamin K hydroquinone -> ? + vitamin K epoxide + H2O (CDADWVEGYSMEYLSR); CGRPSLEQLAQEVTYA + CO2 + O2 + vitamin K hydroquinone -> ? + vitamin K epoxide + H2O (CGRPSLEQLAQEVTYA); L-glutamate + CO2 + O2 + vitamin K hydroquinone -> gamma-carboxy L-glutamate + vitamin K epoxide + H2O (vitamin K epoxide must be recycled to vitamin K hydroquinone by the enzyme epoxide reductase for the reaction to continue); pro-FIX19 + CO2 + O2 + vitamin K hydroquinone -> ? + vitamin K epoxide + H2O (pro-FIX19: peptide comprising residues of human factor IX AVFLDHENANKILNRPKRY); pro-FIX19-16BPA + CO2 + O2 + vitamin K hydroquinone -> ? + vitamin K epoxide + H2O (pro-FIX19-16BPA: peptide comprising residues TVBLDHENANKILNRPKRY)
Cofactors: vitamin K
Localisation: endoplasmic reticulum; membrane (integral membrane protein)
Subunits: x * 94000, SDS-PAGE; binding site in the carboxyl half of the gamma-glutamyl carboxylase. Carboxylase may be cleaved by trypsin into an amino-terminal 30 kDa and a carboxyl-terminal 60 kDa fragment joined by disulfide bond(s), and the propeptide binds to the 60 kDa fragment
Molecular weight: 94000 Da (SDS-PAGE)
Names used: gamma-glutamyl carboxylase; glutamate carboxylase

Walker, C.S.; Shetty, R.P.; Clark, K.; Kazuko, S.G.; Letsou, A.; Olivera, B.M.; Bandyopadhyay, P.K. On a potential global role for vitamin K-dependent gamma-carboxylation in animal systems. Evidence for a gamma-glutamyl carboxylase in Drosophila (2001), J. Biol. Chem., 276, 7769-7774.
Organisms: Drosophila melanogaster
Protein: GC (Q9W0C4) (schematic of amino acid homology between human and the Drosophila gamma-glutamyl carboxylase shown)
Natural substrates and products: one of the most distinctive of the extracellular post-translational modifications is the vitamin K-dependent gamma-carboxylation of glutamate residues to give gamma-carboxyglutamate
Substrates and products: conantokin G + CO2 + O2 + vitamin K hydroquinone -> ? + vitamin K epoxide + H2O (poorly carboxylated); FLEEL + CO2 + O2 + vitamin K hydroquinone -> ? + vitamin K epoxide + H2O; GKDRLTQMKRILKQRGNKARGEEELY + CO2 + O2 + vitamin K hydroquinone -> ? + vitamin K epoxide + H2O; L-glutamate + CO2 + O2 + vitamin K hydroquinone -> gamma-carboxy L-glutamate + vitamin K epoxide + H2O
Cofactors: vitamin K (phytonadione)
Source tissue: S2 cell
Names used: gamma-glutamyl carboxylase; glutamate carboxylase

Mutucumarana, V.P.; Acher, F.; Straight, D.L.; Jin, D.Y.; Stafford, D.W. A conserved region of human vitamin K-dependent carboxylase between residues 393 and 404 is important for its interaction with the glutamate substrate (2003), J. Biol. Chem., 278, 46488-46493.
Organisms: Homo sapiens
Protein: GGCX (P38435)
Substrates and products: FLEEL + CO2 + O2 + vitamin K hydroquinone -> ? + vitamin K epoxide + H2O; L-glutamate + CO2 + O2 + vitamin K hydroquinone -> gamma-carboxy L-glutamate + vitamin K epoxide + H2O
Cofactors: vitamin K (conversion of glutamic acid to gamma-carboxyglutamic acid is coupled with the oxygenation of KH2 to vitamin K 2,3-epoxide and has been referred to as vitamin K epoxidase activity)
Inhibitors (-): Boc-(2S,4S)-4-methylglutamic acid-Glu-Val (competitive inhibitor, FLEEL as substrate)
Ki: Ki value for Boc-(2S,4S)-4-methylglutamic acid-Glu-Val is above 5 mM for W399A, pH 7.4, 20°C; 0.013 mM for Boc-(2S,4S)-4-methylglutamic acid-Glu-Val (wild type, pH 7.4, 20°C); 1.4 mM for Boc-(2S,4S)-4-methylglutamic acid-Glu-Val (L394R, pH 7.4, 20°C); 2.1 mM for Boc-(2S,4S)-4-methylglutamic acid-Glu-Val (Y395A, pH 7.4, 20°C)
KM: 0.54 mM for FLEEL (wild type, pH 7.4, 20°C); 6.49 mM for FLEEL (L394R, pH 7.4, 20°C); 14.8 mM for FLEEL (Y395A, pH 7.4, 20°C); 24.3 mM for FLEEL (W399A, pH 7.4, 20°C)
kcat: kcat values relative to wild type are 51% (L394R), 1% (Y395A), and 2% (W399A), pH 7.4, 20°C; 0.0019 s-1 for FLEEL (Y395A, pH 7.4, 20°C); 0.0033 s-1 for FLEEL (W399A, pH 7.4, 20°C); 0.11 s-1 for FLEEL (L394R, pH 7.4, 20°C); 0.21 s-1 for FLEEL (wild type, pH 7.4, 20°C)
Localisation: endoplasmic reticulum (rough)
Variants: H404A (carboxylases W390A, S398A, and H404A have activities similar to that of wild type); L394R (natural mutant, certain individuals with combined deficiencies of vitamin K-dependent proteins have a mutation, L394R, in their gamma-glutamyl carboxylase causing impaired glutamate binding); Y395A propeptide affinity is similar to that of wild type, but those of L394R and W399A are 16-22fold less than that of wild type. Results of kinetic studies with a propeptide-containing substrate are consistent with results of propeptide binding and FLEEL kinetics. Although propeptide and vitamin K binding in some mutants are affected, our data provide compelling evidence that glutamate recognition is the primary function of the conserved region around Leu394; S398A (carboxylases W390A, S398A, and H404A have activities similar to that of wild type); W390A (carboxylases W390A, S398A, and H404A have activities similar to that of wild type); W399A (lower activity than wild type); Y395A (lower activity than wild type)
Names used: carboxylase; gamma-glutamyl carboxylase; glutamate carboxylase

Vanakker, O.M.; Martin, L.; Gheduzzi, D.; Leroy, B.P.; Loeys, B.L.; Guerci, V.I.; Matthys, D; Terry, S.F.; Coucke, P.J.; Pasquali-Ronchetti, I.; De Paepe, A. Pseudoxanthoma elasticum-like phenotype with cutis laxa and multiple coagulation factor deficiency represents a separate genetic entity (2007), J. Invest. Dermatol., 127, 581-587.
Organisms: Homo sapiens
Protein: GGCX (P38435)
Natural substrates and products: enzyme important for gamma-carboxylation of gla-proteins
Cofactors: vitamin K
Variants: six out of seven patients with Pseudoxanthoma Elasticum habor mutations in the GGCX gene (gamma-glutamyl carboxylase)
Application: medicine (six out of seven patients with Pseudoxanthoma Elasticum habor mutations in the GGCX gene (gamma-glutamyl carboxylase))
Names used: gamma-glutamyl carboxylase; GGCX

Crosier, M.D.; Peter, I.; Booth, S.L.; Bennett, G.; Dawson-Hughes, B.; Ordovas, J.M. Association of sequence variations in vitamin K epoxide reductase and gamma-glutamyl carboxylase genes with biochemical measures of vitamin K status (2009), J. Nutr. Sci. Vitaminol., 55, 112-119.
Organisms: Homo sapiens
Function: physiological function (genetic variation in GGCX influences the gamma carboxylation of vitamin K-dependent proteins, as measured by differences in percent undercarboxylated osteocalcin and proteins induced by vitamin K absence-factor II (PIVKA-II). Heterozygous carriers of GGCX rs10187424 and rs7568458 have significantly lower percent undercarboxylated osteocalcin relative to either homozygous group. No significant differences within GGCX genotype group for plasma phylloquinone. No significant associations of GGCX polymorphisms and PIVKA-II)
Names used: gamma-glutamyl carboxylase; GGCX

Stafford, D.W. The vitamin K cycle (2005), J. Thromb. Haemost., 3, 1873-1878.
Organisms: Homo sapiens
Natural substrates and products: vitamin K-dependent proteins require carboxylation for activity
Substrates and products: L-glutamate + CO2 + O2 + vitamin K hydroquinone -> gamma-carboxy-L-glutamate + vitamin K epoxide + H2O
Cofactors: vitamin K
Inhibitors (-): the carboxylase reaction is inhibited by sulfhydryl-specific reagents; warfarin
Localisation: endoplasmic reticulum
Source tissue: HEK-293 cell
Variants: L128R (warfarin resistent mutant); R58G (warfarin resistent mutant); V29L (warfarin resistent mutant); V45A (warfarin resistent mutant)
Subunits: disulfide bond between cysteines 99 and 450, five transmembrane domains
Application: medicine (warfarin therapy)
Names used: gamma glutamyl carboxylase; GGCX; glutamate carboxylase

Kulman, J.D.; Harris, J.E.; Nakazawa, N.; Ogasawara, M.; Satake, M.; Davie, E.W. Vitamin K-dependent proteins in Ciona intestinalis, a basal chordate lacking a blood coagulation cascade (2006), Proc. Natl. Acad. Sci. USA, 103, 15794-15799.
Organisms: Ciona intestinalis
Protein: Q008V9
Cofactors: vitamin K
Names used: Ci-GGC; gamma-glutamyl carboxylase

Wu, S.M.; Morris, D.P.; Stafford, D.W. Identification and purification to near homogeneity of the vitamin K-dependent carboxylase (1991), Proc. Natl. Acad. Sci. USA, 88, 2236-2240.
Organisms: Bos taurus
Protein: GGCX (Q07175)
Substrates and products: FLEEL + CO2 + O2 + vitamin KH2 -> ? + vitamin K epoxide + H2O (Phe-Leu-Glu-Glu-Leu); L-glutamate + CO2 + O2 + vitamin K hydroquinone -> gamma-carboxy-L-glutamate + vitamin K epoxide + H2O (catalyzes modification of specific glutamic acids to gamma-carboxyglutamic acid in several blood-coagulation proteins); proFIXl9 + CO2 + O2 + vitamin KH2 -> ? + vitamin K epoxide + H2O (AVFLDHENANKILNRPKRY)
Cofactors: vitamin K
Inhibitors (-): FFRCK (peptide, protease inhibitor); FPRCK (peptide, protease inhibitor); protease inhibitor mixture (PIC, freshly prepared as a 10x PIC stock containing 20 mM dithiothreitol, 20 mM EDTA, FFRCK (1.25 microg/ml), FPRCK (1.25 microg/ml), leupeptin (5 microg/ml), pepstatin A (7 microg/ml), phenylmethylsulfonyl fluoride (340 microg/ml), aprotinin (20 microg/ml))
Localisation: microsome
Source tissue: liver
Subunits: x * 94000, SDS-PAGE
Molecular weight: 94000 Da (SDS-PAGE)
Purification: degree of purification is about 7000fold with reference to ammonium sulfate-fractionated microsomal protein from liver. Purification of carboxylase, solubilized microsomes: 281000 cpm/mg/h, flow-through of Affi-FIXQ/S: 200000 cpm/mg/h, bound to Affi-FIXQ/S: 140000000 cpm/mg/h, affinity-purified carboxylase: 1930000000 cpm/mg/h
Names used: glutamate carboxylase; vitamin K-dependent carboxylase

Price, P.A.; Williamson, M.K. Substrate recognition by the vitamin K-dependent gamma-glutamyl carboxylase: Identification of a sequence homology between the carboxylase and the carboxylase recognition site in the substrate (1993), Protein Sci., 2, 1987-1988.
Organisms: Bos taurus, Homo sapiens
Protein: GGCX (Q07175) [Bos taurus]; GGCX (P38435) [Homo sapiens]
Natural substrates and products: vitamin K-dependent carboxylation of glutamate to form gamma-carboxyglutamate (Gla) is unusual among known posttranslational modifications in that substrate recognition does not require a specific sequence around the glutamate residues to be modified [Homo sapiens, Bos taurus]
Substrates and products: L-glutamate + CO2 + O2 + vitamin K hydroquinone -> gamma-carboxy L-glutamate + vitamin K epoxide + H2O [Homo sapiens, Bos taurus]; identification of a striking homology between exon 3 in all known matrix Gla proteins and a 24-residue sequence in the bovine and human gamma-glutamyl carboxylases. Alignment of exon 3 of matrix Gla protein with the homologous region of the gamma-glutamyl carboxylase shown [Homo sapiens, Bos taurus]
Cofactors: vitamin K [Homo sapiens, Bos taurus]
Names used: gamma-glutamyl carboxylase [Homo sapiens, Bos taurus]; glutamate carboxylase [Homo sapiens, Bos taurus]; matrix gamma-carboxyglutamate protein [Homo sapiens, Bos taurus]; matrix Gla protein [Homo sapiens, Bos taurus]

Wu, S.M.; Cheung, W.F.; Frazier, D.; Stafford, D.W. Cloning and expression of the cDNA for human gamma-glutamyl carboxylase (1991), Science, 13, 1634-1636.
Organisms: Homo sapiens
Protein: GGCX (P38435)
Natural substrates and products: enzyme accomplishes the post-translational modification required for the activity of all of the vitamin K-dependent proteins
Substrates and products: FLEEL + CO2 + O2 + ammonium sulfate -> ? + vitamin K epoxide + H2O (carboxylase activity is measured by 14CO2 incorporation into the synthetic peptide substrate FLEEL); FLEEL + CO2 + O2 + proFIX 19 -> ? + vitamin K epoxide + H2O (carboxylase activity is measured by 14CO2 incorporation into the synthetic peptide substrate FLEEL); FLEEL + CO2 + O2 + vitamin KH2 -> ? + vitamin K epoxide + H2O (carboxylase activity is measured by 14CO2 incorporation into the synthetic peptide substrate FLEEL); L-glutamate + CO2 + O2 + vitamin K hydroquinone -> gamma-carboxy-L-glutamate + vitamin K epoxide + H2O (reaction is essential for the activity of all of the vitamin K-dependent proteins)
Cofactors: vitamin K (carboxylase and soybean seed lipoxygenase share 19.3% identity over a span of 198 amino acids, from residues 468 to 666 of carboxylase. This is interesting because the carboxylase acts as an oxygenase on the cofactor vitamin K-hydroquinone, and the similarity occurs in that region of the carboxylase likely to have enzymatic function)
Activators (+): ammonium sulfate; proFIX 19
Localisation: membrane (758 residue integral membrane protein); microsome (microsomal carboxylase activity is compared from cells transfected with pCMV5)
Source tissue: HEK-293 cell
Subunits: x * 94000, SDS-PAGE
Molecular weight: 87540 Da (calculated from sequence); 94000 Da (SDS-PAGE)
Cloning: expression of the cloned cDNA results in an increase in carboxylase activity in microsomes of transfected cells compared to mock-transfected cells
Names used: gamma-glutamyl carboxylase; glutamate carboxylase

Harbeck, M.C.; Cheung, A.Y.; Suttie, J.W. Vitamin K-dependent carboxylase: partial purification of the enzyme by antibody affinity techniques (1989), Thromb. Res., 56, 317-323.
Organisms: Bos taurus
Protein: GGCX (Q07175)
Natural substrates and products: L-glutamate + CO2 + O2 + vitamin K hydroquinone -> gamma-carboxy L-glutamate + vitamin K epoxide + H2O
Cofactors: vitamin K
Inhibitors (-): 2-chloro-3-phytyl-1,4-naphthoquinone; tetrachloropyridin
Specific activity: propeptide eluate of gel: 608 U/mg, carboxylase units are expressed as 100000 dpm of 14CO2 fixed in the standard assay
Localisation: microsome (from a dicoumarol-treated cow)
Source tissue: liver
Purification: partial purification of the enzyme by antibody affinity techniques. Purified 500fold by adsorption to an antiprothrombin column and elution with a dodeca peptide which competes with a prothrombin precursor enzyme recognition site. The purified enzyme is devoid of bound precursors, and has the same ratio of vitamin K epoxidase activity to carboxylase activity as the crude microsomal preparation
Names used: glutamate carboxylase

Rai, A.J.; Udar, N.; Saad, R.; Fleisher, M. A multiplex assay for detecting genetic variations in CYP2C9, VKORC1, and GGCX involved in warfarin metabolism (2009), Clin. Chem., 55, 823-826.
Organisms: Homo sapiens
Function: physiological function (genetic variations in GGCX gene contributes to impaired metabolism of warfarin)
Application: medicine (multiplexed single nucleotide polymorphism panel (interrogation of the CYP2C9 *2, *3, VKORC1 (-1639G3A), and GGCX (1181T3G) alleles simultaneously) can be successfully used in genotyping of patient blood samples, whereby results can be combined with other clinical parameters in an algorithm for warfarin dosing)
Names used: gamma-glutamyl carboxylase; GGCX

Qiao, J.; Wang, T.; Yang, J.; Liu, J.; Gong, X.; Guo, X.; Wang, S.; Ye, Z. Genetic mutation of vitamin K-dependent gamma-glutamyl carboxylase domain in patients with calcium oxalate urolithiasis (2009), J. Huazhong Univ. Sci. Technol. Med. Sci., 29, 604-608.
Organisms: Homo sapiens
Function: physiological function (functional GGCX mutations in all 15 exons do not occur in most calcium oxalate urolithiasis patients, thus no significant association between the low activity and mutation of GGCX in calcium oxalate urolithiasis)
Names used: GGCX; vitamin K-dependent gamma-glutamyl carboxylase

Li, Q.; Uitto, J. The mineralization phenotype in Abcc6 (-/-) mice is affected by Ggcx gene deficiency and genetic background--a model for pseudoxanthoma elasticum (2010), J. Mol. Med., 88, 173-181.
Organisms: Mus musculus
Function: malfunction (onset of mineralization in Abcc6-/-, Ggcx+/+ mice is delayed until between 3 and 4 months of age, suggesting that the genetic background plays a role in modifying the mineralization process. Mineralization in the Abcc6-/-, Ggcx+/- mice is accelerated in comparison with age-matched Abcc6-/-, Ggcx+/+ mice, with ca. 3fold difference at 3, 4, and 9 months of age)
Names used: gamma-glutamyl carboxylase; GGCX

Titapiwatanakun, R.; Rodriguez, V.; Middha, S.; Dukek, B.A.; Pruthi, R.K. Novel splice site mutations in the gamma glutamyl carboxylase gene in a child with congenital combined deficiency of the vitamin K-dependent coagulation factors (VKCFD) (2009), Pediatr. Blood Cancer, 53, 92-95.
Organisms: Homo sapiens
Function: physiological function (two novel splice site mutations in the GGCX gene, G to T transversion of the first nucleotide of intron 2 (c. 1358+1G-T) and an A to G transversion of the third nucleotide of intron 11 (c. 10363+3A-G))
Source tissue: 6-year-old Mexican American male
Names used: gamma-glutamyl carboxylase; GGCX

Wang, T.; Yang, J.; Qiao, J.; Liu, J.; Guo, X.; Ye, Z. Activity and expression of vitamin K-dependent gamma-glutamyl carboxylase in patients with calcium oxalate urolithiasis (2010), Urol. Int., 85, 94-99.
Organisms: Homo sapiens
Function: physiological function (relevance between the defect of GGCX and urolithasis. Decreased activity and production of GGCX between calcium oxalate urolithiasis patients and control patients. GGCX may play an important role in the formation of calcium oxalate. The decreased expression of GGCX may lead to the defect of activity, and may result in the declined ability of calcium oxalate of urinary prothrombin fragment 1)
Expression: down-regulated (GGCX mRNA in the urolithiasic group is lower than that in the normal control group, which is on average 7.86fold underexpressed in the urolithiasic group compared to the normal control group. Protein expression of GGCX in the urolithiasic group is weaker than that in the control groups)
Localisation: cytoplasm
Source tissue: epithelial cell; renal tubule
Names used: gamma-glutamyl carboxylase; GGCX

Krossøy, C.; Lock, E.; Ørnsrud, R. Vitamin K-dependent gamma-glutamylcarboxylase in Atlantic salmon (Salmo salar L.) (2010), Fish Physiol. Biochem., 36, 627-635.
Organisms: Salmo salar
Protein: Atlantic salmon
Substrates and products: L-glutamate + CO2 + O2 + vitamin K hydroquinone -> gamma-carboxy L-glutamate + vitamin K epoxide + H2O
Cofactors: menadione does not work as a cofactor for gamma-glutamylcarboxylase; vitamin K (the enzyme requires vitamin K as a cofactor for its post-translational modification of glutamic acid residues to gamma-carboxyglutamic acid residues)
Activators (+): FLEEL (the enzyme activity increases with increasing FLEEL peptide concentration up to 1.2 mM)
Inhibitors (-): FLEEL (high FLEEL peptide substrate concentrations (from 1.2 up to 12 mM) inhibit GGCX activity)
Localisation: microsome
Source tissue: bone; eye; heart; kidney; liver (relatively high GGCX activity compared to other tissues); muscle
Names used: GGCX; vitamin K-dependent gamma-glutamylcarboxylase

Rishavy, M.A.; Usubalieva, A.; Hallgren, K.W.; Berkner, K.L. Novel insight into the mechanism of the vitamin K oxidoreductase (VKOR): electron relay through Cys43 and Cys51 reduces VKOR to allow vitamin K reduction and facilitation of vitamin K-dependent protein carboxylation (2011), J. Biol. Chem., 286, 7267-7278.
Organisms: Homo sapiens
Substrates and products: L-glutamate + CO2 + O2 + vitamin K hydroquinone -> gamma-carboxy L-glutamate + vitamin K epoxide + H2O (the enzyme uses oxygenation of vitamin K hydroquinone to vitamin K epoxide to drive the incorporation of CO2 into glutamyl residues to produce carboxylated glutamate in vitamin K-dependent proteins)
Cofactors: vitamin K
Localisation: endoplasmic reticulum
Names used: gamma-glutamyl carboxylase

Wu, S.; Liu, S.; Davis, C.H.; Stafford, D.W.; Kulman, J.D.; Pedersen, L.G. A hetero-dimer model for concerted action of vitamin K carboxylase and vitamin K reductase in vitamin K cycle (2011), J. Theor. Biol., 279, 143-149.
Organisms: Homo sapiens
Protein: A7YA96
Substrates and products: L-glutamate + CO2 + O2 + vitamin K hydroquinone => gamma-carboxy L-glutamate + vitamin K epoxide + H2O
Cofactors: vitamin K
Function: physiological function (VKC maintains vitamin K levels and sustains the blood coagulation cascade)
Localisation: endoplasmic reticulum membrane
Subunits: heterodimer
Names used: GGCX; vitamin K carboxylase; VKC

King, C.R.; Deych, E.; Milligan, P.; Eby, C.; Lenzini, P.; Grice, G.; Porche-Sorbet, R.M.; Ridker, P.M.; Gage, B.F. Gamma-glutamyl carboxylase and its influence on warfarin dose (2010), Thromb. Haemost., 104, 750-754.
Organisms: Homo sapiens
Natural substrates and products: L-glutamate + CO2 + O2 + vitamin K hydroquinone -> gamma-carboxy L-glutamate + vitamin K epoxide + H2O
Cofactors: vitamin K
Localisation: endoplasmic reticulum membrane
Variants: GGCX single nucleotide polymorphism rs11676382(but not rs12714145) is a significant predictor of residual warfarin dosing error and is associated with a 6.1% reduction in warfarin dose per G allele
Application: medicine (single nucleotide polymorphism in the GGCX gene may affect the dose of warfarin and other vitamin K antagonists)
Names used: gamma-glutamyl carboxylase; GGCX

Kaesler, N.; Schettgen, T.; Mutucumarana, V.P.; Brandenburg, V.; Jahnen-Dechent, W.; Schurgers, L.J.; Krueger, T. A fluorescent method to determine vitamin K-dependent gamma-glutamyl carboxylase activity (2012), Anal. Biochem., 421, 411-416.
Organisms: Rattus norvegicus
Natural substrates and products: peptidyl-4-carboxyglutamate + 2,3-epoxyphylloquinone + H2O -> peptidyl-glutamate + CO2 + O2 + phylloquinone
Inhibitors (-): 5-mercapto-1-methylthiotetrazole; N-ethylmaleimide
Localisation: endoplasmic reticulum; microsome
Source tissue: kidney; liver
Names used: vitamin K-dependent gamma-glutamyl carboxylase

Haraikawa, M.; Tsugawa, N.; Sogabe, N.; Tanabe, R.; Kawamura, Y.; Okano, T.; Hosoi, T.; Goseki-Sone, M. Effects of gamma-glutamyl carboxylase gene polymorphism (R325Q) on the association between dietary vitamin K intake and gamma-carboxylation of osteocalcin in young adults (2013), Asia Pac. J. Clin. Nutr., 22, 646-654.
Organisms: Homo sapiens
Natural substrates and products: peptidyl-4-carboxyglutamate + 2,3-epoxyphylloquinone + H2O -> peptidyl-glutamate + CO2 + O2 + phylloquinone
Cofactors: vitamin K
Source tissue: blood
Variants: R325Q (the mutation is associated with the bone mineral density)
Names used: gamma-glutamyl carboxylase; GGCX

Shiba, S.; Ikeda, K.; Azuma, K.; Hasegawa, T.; Amizuka, N.; Horie-Inoue, K.; Inoue, S. gamma-Glutamyl carboxylase in osteoblasts regulates glucose metabolism in mice (2014), Biochem. Biophys. Res. Commun., 453, 350-355 .
Organisms: Mus musculus
Protein: Ggcx (Q3TME3)
Function: physiological function (GGCX expressed in osteoblasts is critical for the maintenance of blood glucose and white adipose tissue. Osteoblast-specific conditional Ggcx-deficient mice exhibit altered metabolism compared with their controls. Serum glucose levels can be maintained with low amounts of insulin, and the weight of white adipose tissue significantly decreases)
Source tissue: osteoblast
Names used: GGCX; vitamin K-dependent gamma-glutamyl carboxylase

Parker, C.H.; Morgan, C.R.; Rand, K.D.; Engen, J.R.; Jorgenson, J.W.; Stafford, D.W. A conformational investigation of propeptide binding to the integral membrane protein gamma-glutamyl carboxylase using nanodisc hydrogen exchange mass spectrometry (2014), Biochemistry, 53, 1511-1520 .
Organisms: Homo sapiens
Substrates and products: FLEEL + CO2 + O2 + proFIX 19 -> ? + vitamin K epoxide + H2O
Function: physiological function (characterization of specific domains of GGCX that exhibit structural rearrangements upon binding the high-affinity consensus propeptide pCon (AVFLSREQANQVLQRRRR). pCon binding is specific for monomeric GGCX-nanodiscs and promotes enhanced structural stability to the nanodisc-integrated complex while maintaining catalytic activity in the presence of carboxylation cosubstrates. Modifications in hydrogen exchange of GGCX are prominently observed in GGCX peptides 491-507 and 395-401 upon pCon association, consistent with sites for propeptide and glutamate binding)
Localisation: membrane
Cloning: expression in Sf9 cell

Vermeer, C.; van t Hoofd, C.; Knapen, M.H.J.; Xanthoulea, S. Synthesis of 2-methyl-1,4-naphthoquinones with higher gamma-glutamyl carboxylase activity than MK-4 both in vitro and in vivo (2017), Bioorg. Med. Chem. Lett., 27, 208-211 .
Organisms: Homo sapiens, Rattus norvegicus
Substrates and products: osteocalcin + reduced vitamin K + CO2 + O2 -> carboxylated osteocalcin + vitamin K epoxide + H2O [Homo sapiens]
Activators (+): N-ethyl-2-(3-methyl-1,4-dioxo-1,4-dihydronaphthalen-2-yl)hexadecylamide (2fold higher carboxylated osteocalcin synthesis in MG-63 cells in presence of the compound than with menaquinone-4. No cytotoxicity observed with concentrations up to 500 nM) [Homo sapiens]; N-ethyl-2-(3-methyl-1,4-dioxo-1,4-dihydronaphthalen-2-yl)tetradecylamide [Rattus norvegicus]; N-ethyl-2-(3-methyl-1,4-dioxo-1,4-dihydronaphthalen-2-yl)tetradecylamide (2.5fold higher carboxylated osteocalcin synthesis in MG-63 cells in presence of the compound than with menaquinone-4, No cytotoxicity observed with concentrations up to 500 nM) [Homo sapiens]
Source tissue: MG-63 cell [Homo sapiens]
Application: medicine (in WKY rats receiving a vitamin K-deficient diet that results in a 40% decrease of prothrombin activity, compound N-ethyl-2-(3-methyl-1,4-dioxo-1,4-dihydronaphthalen-2-yl)tetradecylamide is able to counteract the effects on vitamin K deficiency and results in the complete restoration of prothrombin activity) [Rattus norvegicus]

Nagahashi, K.; Umemura, K.; Kanayama, N.; Iwaki, T. Successful synthesis of active human coagulation factor VII by co-expression of mammalian gamma-glutamyl carboxylase and modification of vit.K cycle in Drosophila Schneider S2 cells (2017), Cytotechnology, 69, 317-327 .
Organisms: Mus musculus
Cloning: expression in Drosophila Schneider S2 cell
Application: synthesis (development of expression vectors which enable expressing mammalian gamma-glutamyl carboxylase, vitamin K epoxide reductase complex, subunit 1, and/or PDIA2 along with human coagulation factor VII in Drosophila Schnieder S2 cells. Mammalian GGCX i indispensable to synthesize active factor VII while mammalian vitamin K epoxide reductase complex, subunit 1, and PDIA2 are not critical but supportive factors for S2 cells)